# diisopropyl-fluorophosphatase
EC 3.8.2.2
Class: Hydrolases > Acting on halide bonds > In phosphorus-halide compounds
Systematic name: diisopropyl-fluorophosphate fluorohydrolase
Also called: DFPase; tabunase; somanase; organophosphorus acid anhydrolase; organophosphate acid anhydrase; OPA anhydrase (ambiguous); diisopropylphosphofluoridase; dialkylfluorophosphatase; diisopropyl phosphorofluoridate hydrolase; isopropylphosphorofluoridase; diisopropylfluorophosphonate dehalogenase

Reaction:
  diisopropyl fluorophosphate + H2O = diisopropyl phosphate + fluoride

Reactions in KEGG:
  Isoflurophate + H2O <=> Diisopropyl phosphate + Hydrofluoric acid (R01533)

Substrates:
  diisopropyl fluorophosphate; H2O

Products:
  diisopropyl phosphate; fluoride

Comment:
  Acts on phosphorus anhydride bonds (such as phosphorus-halide and phosphorus-cyanide) in organophosphorus compounds (including 'nerve gases'). Inhibited by chelating agents; requires divalent cations. Related to EC 3.1.8.1 aryldialkylphosphatase.

History:
  EC 3.8.2.2 created 1961 as EC 3.8.2.1, transferred 1992 to EC 3.1.8.2, reinstated 2023 as EC 3.8.2.1

References:
  Augustinsson K-B and Heimburger G. Enzymatic hydrolysis of organophosphorus compounds. I. Occurrence of enzymes hydrolysing dimethyl-amido-ethoxy-phosphoryl cyanide (Tabun). Acta Chem Scand 8:753-761 (1954)
  Augustinsson K-B and Heimburger G. Enzymatic hydrolysis of organophosphorus compounds. II. Analysis of reaction products in experiments with Tabun and some properties of blood plasma tabunase. Acta Chem Scand 8:762-767 (1954)
  Augustinsson K-B and Heimburger G. Enzymatic hydrolysis of organophosphorus compounds. IV. Specificity studies. Acta Chem Scand 8:1533-1541 (1954)
  COHEN JA and WARRINGA MG. Purification and properties of dialkylfluorophosphatase. Biochim Biophys Acta 26:29-39 (1957) PMID:13479457
  Mounter LA. Enzymic hydrolysis of organophosphorus compounds. In: Boyer PD, Lardy H, Myrback K (eds). The Enzymes. 2nd ed. Vol. 4. New York: Academic Press; 1960. p. 541-550.
  In: Reiner E et al.
